C1y-C8x:O1a-*:C1y+C8y-C8y+C8y; C1y-C8y:*-*:C1y+C8y+O1a-C8x+C8y+O1a
KEGG reaction class RC02046 (atom-type changes at the reaction centre, the different atoms and the matched atoms)

Substrate-product pairs
  trans-9(S),10(S)-Dihydrodiolphenanthrene / 9-Hydroxyphenanthrene

Reactions
  trans-9(S),10(S)-Dihydrodiolphenanthrene <=> 9-Hydroxyphenanthrene + H2O (R07708)

Pathways
  Polycyclic aromatic hydrocarbon degradation (rn00624)
  Microbial metabolism in diverse environments (rn01120)
